Chlorophenols
Mus musculus, Comparative Toxicogenomics Database, MeSH D002733

Chlorophenols results in increased expression of mRNA:
- Srxn1 (PMID 22003191)
